Relations of Homo sapiens SNORD115-29 in Comparative Toxicogenomics Database, through Pathway Commons

SNORD115-29 is affected by benzo[a]pyrene [PMID 27901495]; valproic acid [PMID 29154799].